Reaction: PMF [side 1] + CTP [side 1] = PMF [side 2] + CTP [side 2]
Mass and charge balanced. Transport between compartments.
Compounds:
- PMF (MNXM01; mnx:PMF), H, charge 1, SMILES [H+]
- CTP (MNXM1103718; chebi:37563), C9H12N3O14P3, charge -4, SMILES NC1=NC(=O)N([C@@H]2O[C@H](COP(=O)([O-])OP(=O)([O-])OP(=O)([O-])[O-])[C@@H](O)[C@H]2O)C=C1

The same reaction in each source database:
- ModelSEED: CTP [outside] + H+ [outside] = CTP [inside] + H+ [inside]

Names: TRANS-RXNAVI-27988.ce.brachyexp.CTP_CTP

Source identifiers: ModelSEED rxn29855
MetaNetX MNXR179040
